Pathway figure: Pathomechanisms of Prenatally Programmed Adult Diseases
Paper: Pathomechanisms of Prenatally Programmed Adult Diseases. Endre Sulyok, et al. Antioxidants (Basel). 2023 Jul;12(7):1354. PMC10376205, F2
Text mining of the figure suggests these Homo sapiens genes: ATP8A2, WDTC1, APRT, MFAP1, IMPA1, BRAP, NOS3, ENO4

Caption: Metabolic pathway of the generation of uric acid and its effects on vascular endothelium. Abbre-viations: ATP—adenosine triphosphate; ADP—adenosine diphosphate; AMP—adenosine mono-phosphate; XO—xanthine oxidase; O2−—superoxide anion; ROS—reactive oxygen species; eNOS—endothelium nitric oxide synthase.
